Reaction: Mg-13(1)-oxoprotoporphyrin 13-monomethyl ester + NADP(+) + H2O = NADPH + Divinylprotochlorophyllide
Not balanced or not checked.
Compounds:
- Mg-13(1)-oxoprotoporphyrin 13-monomethyl ester (MNXM1352; chebi:60490), C35H31MgN4O5, charge -1, SMILES C=CC1=C(C)C2=CC3=[N+]4C(=CC5=C(C(=O)CC(=O)OC)C(C)=C6C=C7C(C=C)=C(C)C8=[N+]7[Mg-2]4(N2C1=C8)N65)C(CCC(=O)[O-])=C3C
- NADP(+) (MNXM5; chebi:58349), C21H25N7O17P3, charge -3, SMILES NC(=O)C1=CC=C[N+]([C@@H]2O[C@H](COP(=O)([O-])OP(=O)([O-])OC[C@H]3O[C@@H](N4C=NC5=C4N=CN=C5N)[C@H](OP(=O)([O-])[O-])[C@@H]3O)[C@@H](O)[C@H]2O)=C1
- H2O (WATER; mnx:WATER), H2O, charge 0, SMILES [H]O[H]
- NADPH (MNXM738702; chebi:57783), C21H26N7O17P3, charge -4, SMILES NC(=O)C1=CN([C@@H]2O[C@H](COP(=O)([O-])OP(=O)([O-])OC[C@H]3O[C@@H](N4C=NC5=C4N=CN=C5N)[C@H](OP(=O)([O-])[O-])[C@@H]3O)[C@@H](O)[C@H]2O)C=CC1
- Divinylprotochlorophyllide (MNXM741309; biggM:dvpchlld)

The same reaction in each source database:
- BiGG: H+ + Nicotinamide adenine dinucleotide phosphate - reduced + Divinylprotochlorophyllide = H2O H2O + Nicotinamide adenine dinucleotide phosphate + 13(1)-Oxo-magnesium-protoporphyrin IX 13-monomethyl ester

Names: magnesium-protoporphyrin-IX 13-monomethyl ester,NADPH

Source identifiers: BiGG MPOMOR2_1
MetaNetX MNXR159713
